Relations of Saccharomyces cerevisiae phosphatidylethanolamine in KEGG, through Pathway Commons
The pairs below are inferred automatically from reactions and complexes. Any citations are for those, not for the pair itself.

phosphatidylethanolamine is produced from 1-acyl-sn-glycero-3-phosphoethanolamine [PMID 14551214, 17082194, 18195019, 18287005, 18458083, 18772128 and 3 more]; acyl-CoA [PMID 18195019, 18287005, 18458083, 18772128, 18781350, 19351971].
phosphatidylethanolamine is used to produce 1-acyl-sn-glycero-3-phosphoethanolamine [PMID 14551214, 17082194, 19416660]; fatty acid.